Organism: Mus musculus
Source: TRRUST v2
Content: regulatory links found by sentence-based text mining and checked by hand

Activated targets (4):
- Sftpc (surfactant associated protein C): PMID 17347682
- Sox17 (SRY (sex determining region Y)-box 17): PMID 17347682
- Scgb1a1 (secretoglobin, family 1A, member 1): PMID 17347682
- Foxj1 (forkhead box J1): PMID 17347682

Repressed targets (1):
- Birc5 (baculoviral IAP repeat-containing 5): PMID 16897429

Targets, direction not stated (1):
- Cdkn1a (cyclin dependent kinase inhibitor 1A): PMID 20139077

Transcription factor: Spdef (SAM pointed domain containing ets transcription factor)
